Possible Homo sapiens genes, matched automatically to the figure's text: TLR4, CD14, HEG1, CDH5, RHOA, SMURF1, PIK3CA, CCM2, MAP3K3, KLF2, KLF4, MTOR

Caption: Key signaling pathways in the pathogenesis of CCM. CCM1, CCM2, and CCM3 encode proteins that form the CCM protein complex, which plays a critical role in vascular stability. The complex's upstream regulation is influenced by the interaction with LPS through binding to TLR4 and CD14. In familial CCM, loss‐of‐function mutations in the CCM gene deregulate the inhibitory effect on downstream RhoA, which in turn activates the RhoA–ROCK signaling pathway and promotes cell migration, deletion of intercellular junctions, and stress fiber formation. Moreover, loss‐of‐function mutations in the CCM genes or somatic gain‐of‐function mutations in the MAP3K3 gene activate the MAP3K3–KLF2/4 signaling pathway, which drives EndMT, angiogenesis, and oxidative stress. In addition, somatic gain‐of‐function mutations in PIK3CA lead to activation of the PI3K–AKT signaling pathway, resulting in abnormal cell proliferation, increased inflammation, and impaired autophagy
Paper: Cerebral Cavernous Malformation: From Genetics to Pharmacotherapy. Zhuangzhuang Zhang, et al. Brain Behav. 2025 Jan;15(1). PMC11688120, F3
Pathway figure: Key signaling pathways in the pathogenesis of CCM
